Pathway: galactose metabolism
Organism: Proteus mirabilis (strain HI4320)

Class: Carbohydrate metabolism

Member: Galactokinase, gene galK (PMI1949), UniProt B4F0A6, EC 2.7.1.6
  alpha-D-galactose + ATP = alpha-D-galactose 1-phosphate + ADP + H(+) [RHEA:13553]
  Location: Cytoplasm
  Function: Catalyzes the transfer of the gamma-phosphate of ATP to D-galactose to form alpha-D-galactose-1-phosphate (Gal-1-P).
  Evidence for the pathway: by sequence model
